Pathway figure: Overview of carcinogenesis and NRF2 responses
Paper: miRNA Influences in NRF2 Pathway Interactions within Cancer Models. Duncan Ayers, et al. J Nucleic Acids. 2015;2015:143636. PMC4546755, F3
Text mining of the figure suggests these Homo sapiens genes: MIR3651, MIR27A, CUL3, KEAP1, MIR125B1, MIR29B1

Caption: Overview of carcinogenesis and NRF2 responses. Tumour progression is recognized to induce dysregulated miRNA expression, resulting in exacerbated NRF2 activity. Such downstream effects include reduced apoptotic mechanism induction and exacerbation of chemoresistance properties by the tumour, therefore thwarting any conventional cancer therapeutic success.
